CellML model, repository ModelEngineering/ExplorerSB: Signal-induced Ca2+ oscillations: Properties of a model based on (Ca2+)-induced Ca2+ release

Publication: PMID 1647878

This model has been built with the differential expressions in Dupont's 1991 paper. This CellML model is known to run in PCEnv and COR to replicate the published results for the response to a transient increase in InsP3 using a pulse and decay of beta at tp=4 (figure 4B).
We consider a simple, minimal model for signal-induced Ca2+ oscillations based on Ca(2+)-induced Ca2+ release. The model takes into account the existence of two pools of intracellular Ca2+, namely, one sensitive to inositol 1,4,5 trisphosphate (InsP3) whose synthesis is elicited by the stimulus, and one insensitive to InsP3. The discharge of the latter pool into the cytosol is activated by cytosolic Ca2+. Oscillations in cytosolic Ca2+ arise in this model either spontaneously or in an appropriate range of external stimulation; these oscillations do not require the concomitant, periodic variation of InsP3. The following properties of the model are reviewed and compared with experimental observations: (a) Control of the frequency of Ca2+ oscillations by the external stimulus or extracellular Ca2+; (b) correlation of latency with period of Ca2+ oscillations obtained at different levels of stimulation; (c) effect of a transient increase in InsP3; (d) phase shift and transient suppression of Ca2+ oscillations by Ca2+ pulses, and (e) propagation of Ca2+ waves. It is shown that on all these counts the model provides a simple, unified explanation for a number of experimental observations in a variety of cell types. The model based on Ca(2+)-induced Ca2+ release can be extended to incorporate variations in the level of InsP3 as well as desensitization of the InsP3 receptor; besides accounting for the phenomena described by the minimal model, the extended model might also account for the occurrence of complex Ca2+ oscillations.
The complete original paper reference is cited below:
Signal-induced Ca2+ oscillations: properties of a model based on Ca(2+)-induced Ca2+ release, Dupont G, Berridge MJ, Goldbeter A, 1991, Cell Calcium 12, 73-85. PubMedID: 1647878

Component parameters
  values: v0 = 1 micromolar s, v1 = 7.3 micromolar s, VM2 = 65 micromolar s, VM3 = 500 micromolar s, KR = 2 micromolar, KA = 0.9 micromolar, kf = 1 per second, k = 10 per second, K2 = 1 micromolar, n = 2, m = 2, p = 4
  v2 = VM2 * Z^n / (K2^n + Z^n)
  v3 = VM3 * Y^m / (KR^m + Y^m) * Z^p / (KA^p + Z^p)
Component cytosol
  values: Z = 0.1 micromolar
  d(Z)/dtime = v0 + v1 * beta - v2 + v3 + kf * Y - k * Z
Component insensitive_pool
  values: Y = 0.64 micromolar
  d(Y)/dtime = v2 - v3 - kf * Y
Component beta_pulse
  values: betaf = 0.96, tp = 4 second
  beta = {0 if time < tp; betaf * exp((-0.2) * (time - tp)) if time >= tp}